Left side:
- L-tyrosine [L-tyrosine zwitterion]: CHEBI:58315; formula C9H11NO3, charge 0; SMILES [NH3+][C@@H](Cc1ccc(O)cc1)C(=O)[O-]
Right side:
- D-tyrosine [D-tyrosine zwitterion]: CHEBI:58570; formula C9H11NO3, charge 0; SMILES [NH3+][C@H](Cc1ccc(O)cc1)C(=O)[O-]
Reaction SMILES (left to right): [NH3+][C@@H](CC1=CC=C(O)C=C1)C(=O)[O-]>>[NH3+][C@H](CC1=CC=C(O)C=C1)C(=O)[O-]
Status: approved, chemically balanced.

Enzymes curated in Swiss-Prot (2 proteins, 2 organisms):
- Bacillus subtilis (strain 168): racX, Broad specificity amino-acid racemase RacX (P32960; experimental; PMID:28894939)
- Pyrococcus horikoshii (strain ATCC 700860 / DSM 12428 / JCM 9974 / NBRC 100139 / OT-3): PH0138, Broad substrate specificity amino-acid racemase (O57878; experimental; PMID:28343923)

Literature: PMID:28894939

These participants make up RHEA:59808: L-tyrosine = D-tyrosine
Gene Ontology function: GO:0047661 amino-acid racemase activity
Specific form of: an L-alpha-amino acid = a D-alpha-amino acid (RHEA:18317)
